A biochemical reaction

## Equation
Thioredoxin + NADP+ <=> Thioredoxin disulfide + NADPH + H+

## Compounds
NADPH (C00005, C21H30N7O17P3)
NADP+ (C00006, C21H29N7O17P3)
H+ (C00080, H)
Thioredoxin (C00342, C10H14N4O4S2R4)
Thioredoxin disulfide (C00343, C10H12N4O4S2R4)

## Substrate-product pairs
NADPH / NADP+ (RC00001)
Thioredoxin / Thioredoxin disulfide (RC00013)

The reaction described above: NADPH:oxidized-thioredoxin oxidoreductase
KEGG reaction R02016

## Enzymes
thioredoxin-disulfide reductase (NADPH) (EC 1.8.1.9)

## Orthologs
thioredoxin reductase (NADPH) (trxB, TRR, K00384): human TXNRD2, TXNRD3, TXNRD1; budding yeast TRR1, TRR2; Arabidopsis NTRA, NTRC, NTRB; E. coli trxB

## Cross-references
RHEA: 20348
